Relations of Homo sapiens VTA1 in Comparative Toxicogenomics Database, through Pathway Commons
This database curates links between chemicals and genes. Its gene-to-gene pairs are inferred by rule, often only because both genes are linked to the same chemical, so the cited papers may not show a direct effect.

VTA1 has its expression controlled by INS [PMID 28628672].
VTA1 has its state changed by AQP7 [PMID 11972053, 32406909]; AQP9 [PMID 11972053, 19341753, 32406909]; AS3MT [PMID 28537708, 32406909]; CTSL [PMID 23968587, 32406909]; GSTO1 [PMID 16930657, 32406909]; PNP [PMID 12928150, 19248796, 32406909]; SLCO1B1 [PMID 16479312, 32406909].
VTA1 is affected by 17beta-hydroxy-17-methylestra-4,9,11-trien-3-one [PMID 17152098]; 2,2',4,4'-Tetrabromodiphenyl ether [PMID 31675489]; 3-isobutyl-1-methyl-7H-xanthine [PMID 28628672]; 4,4'-sulfonyldiphenol [PMID 34186270]; Zinc deficiency [PMID 22171008]; aflatoxin B1 [PMID 27153756]; arsenite(3-) [PMID 32406909]; atrazine [PMID 22378314]; bisphenol A [PMID 29275510, 31601247, 37567409]; bisphenol F [PMID 28628672, 34186270]; copper(II) sulfate [PMID 19549813]; cyclosporin A [PMID 25562108]; cylindrospermopsin [PMID 24921660]; decabromodiphenyl ether [PMID 31675489]; dexamethasone [PMID 28628672]; dicrotophos [PMID 28302478]; doxorubicin [PMID 29803840]; fulvestrant [PMID 31601247]; indometacin [PMID 28628672]; ivermectin [PMID 32959892]; ribonucleotide; sodium dodecyl sulfate [PMID 21469165]; temozolomide [PMID 31758290]; uranium atom [PMID 15672453].
VTA1 is in a complex with G3BP1.